Pathway figure: Hippo pathway
Paper: New Horizons in Cancer Progression and Metastasis: Hippo Signaling Pathway. Murali R. Kuracha, et al. Biomedicines. 2024 Nov;12(11). PMC11591698, F4
Possible Homo sapiens genes, matched automatically to the figure's text: NF2, MST1, TF, SAV1, SCRIB

Caption: Schematic representation of the Hippo pathway. Oncoproteins are highlighted in red, tumor suppressors in yellow, and upstream activators in green. The LATS1/2 complex phosphorylates YAP and TAZ, leading to their degradation through binding to 14-3-3 proteins. In both Drosophila and mammals, YAP (Yes-associated protein) is regulated by an upstream core kinase cascade that includes MST1 (also known as STE4) and MST2 (homologous to Drosophila Hippo [HPO]), along with large tumor suppressor 1 (LATS1) and LATS2. Adaptor proteins, such as Salvador 1 (SAV1) and MOB kinase activator 1A/B (MOB1A/B), also play crucial roles in this signaling pathway. The Hippo pathway maintains tissue and organ homeostasis by modulating a serine/threonine kinase cascade that phosphorylates the transcriptional coactivators YAP and TAZ, preventing their nuclear localization and transcriptional activation. This phosphorylation leads to 14-3-3 mediated sequestration and proteasomal degradation of YAP/TAZ in the cytoplasm, thereby controlling tissue growth. Key regulatory molecules include AMOT family proteins (angiomotin), PP2A (protein phosphatase 2A), NF2 (neurofibromin 2), KIBRA (kidney and brain protein), TAO1 (thousand and one amino acid protein), and SCRIB (Scribble)
